A compound

## Properties
* Formula: C27H48O3
* Exact mass: 420.3603
* Mol weight: 420.67

## Reactions
* this compound + NAD+ <=> 3alpha,7alpha-Dihydroxy-5beta-cholestan-26-al + NADH + H+ (R04805, EC 1.1.1.1)
* 3alpha,7alpha-Dihydroxy-5beta-cholestane + Oxygen + 2 H+ + 2 Reduced adrenal ferredoxin <=> this compound + H2O + 2 Oxidized adrenal ferredoxin (R04806, EC 1.14.15.15)
* this compound <=> 3alpha,7alpha-Dihydroxy-5beta-cholestan-26-al (R08758, EC 1.14.15.15)

## Pathways
* Primary bile acid biosynthesis (map00120)
* Metabolic pathways (map01100)

## Modules
* Bile acid biosynthesis, cholesterol => cholate/chenodeoxycholate (M00104)

## Classification
* Lipids > ST  Sterol lipids > ST04 Bile acids and derivatives > ST0403 C27 bile acids, alcohols, and derivatives

This compound is 3alpha,7alpha,26-Trihydroxy-5beta-cholestane.
KEGG compound C05444
Also called: 5beta-Cholestane-3alpha,7alpha,26-triol

## Cross-references
* PubChem: 7806
* ChEBI: 171981 28540
* LIPIDMAPS: LMST04030020
* J-GLOBAL: J676.110K
